SBML model, repository sybila/biodivine-boolean-models: IL-1 Signaling (part 2 of 4)

Publication: PMID 21968890

The pro-inflammatory cytokines interleukin 1 (IL-1) and 6 (IL-6) are crucially involved in the regulation of a multitude of physiological processes, in particular coordinating the immune response upon bacterial infection and tissue injury. Both interleukins induce complex signalling cascades and trigger the production of mitogenic, pro-proliferative, anti-apoptotic, chemotactic, and pro-angiogenic factors thereby affecting the delicate balance between regenerationvs. invasive growth, tumourigenesis and metastasis. Moreover, several links to insulin resistance have been found within their associated signalling networks. Focusing on this from a systems biology perspective, we introduce comprehensive large-scale network models of IL-1 and IL-6 signalling which are based on a logical modelling approach and reflect the current biological knowledge. Theoretical network analysis enabled us to uncover general topological features and to make testable predictions on the stimulus-response behaviour of the networks. In this context, non-intuitive network-wide species dependencies as well as structures of regulatory feedback and feed-forward mechanisms could be characterised. By integrating high-throughput phosphoproteomic data from primary human hepatocytes we optimised the model structures to obtain models with high prediction accuracy for hepatocytes. Our model-based data analysis, for instance, suggested model modifications regarding (i) Akt contribution to IL-1-stimulated p38 MAPK activation and (ii) insignificant p38 MAPK activation in response to IL-6. In light of the presented results and in conjunction with the detailed model documentations, both models hold great potential for theoretical studies and practical applications.

- traf6: symbol S_31; in cytosol; initial 0; levels 0-1. TNF receptor-associated factor 6, E3 ubiquitin protein ligase [Homo sapiens (human)]
- mek1: symbol S_32; in cytosol; initial 0; levels 0-1. Mitogen-activated protein kinase kinase 1 [Homo sapiens(human)]
- ikkaa: symbol S_33; in cytosol; initial 0; levels 0-1. Noncanonical homodimeric IKKa complex [1].
- p65: symbol S_34; in cytosol; initial 0; levels 0-1. v-rel avian reticuloendotheliosis viral oncogene homolog A [Homo sapiens (human)]
- tdum_il1r2_il1rc: symbol S_35; in cytosol; initial 0; levels 0-1. Timescale dummy species [1].
- msk1: symbol S_37; in cytosol; initial 0; levels 0-1. Ribosomal protein S6 kinase, 90kDa, polypeptide 5 [Homo sapiens (human)]
- dum_ikkab_or_ikkbb_nemo_ikkb_a: symbol S_38; in cytosol; initial 0; levels 0-1. Dummy Species [1].
- hnf4a: symbol S_39; in cytosol; initial 0; levels 0-1. Hepatocyte nuclear factor
- hsp27_ps: symbol S_40; in cytosol; initial 0; levels 0-1. Heat Shock Protein 27 Serine-phosphorylated oliomeric phosphoprotein [1] UniProt ID: P04792
- ikka_a: symbol S_41; in cytosol; initial 0; levels 0-1. Activated (canonical) IKK complex; attributable to catalytic IKKa activity [1].
- pro_hgf: symbol S_42; in cytosol; initial 0; levels 0-1. Inactive HGF precursor Hepatocyte growth factor (hepapoietin A; scatter factor) [Homo sapiens (human)] UniProt ID:&n
- tdum_hsp27_ps_traf6_ub: symbol S_43; in cytosol; initial 0; levels 0-1. Timescale dummy species [1].
- tdum_irak1c_irak12: symbol S_44; in cytosol; initial 0; levels 0-1. Timescale dummy species [1].
- il6: symbol S_45; in cytosol; initial 0; levels 0-1. Interleukin 6 (interferon, beta 2) [Homo sapiens(human)]
- saa: symbol S_48; in cytosol; initial 0; levels 0-1. Serum amyloid A1 [Homo sapiens (human)] UniProt ID: P0DJI8
- irak4: symbol S_49; in cytosol; initial 0; levels 0-1. Interleukin-1 receptor-associated kinase 4 [Homo sapiens(
- tpl2: symbol S_50; in cytosol; initial 0; levels 0-1. Tumor progression locus-2 [Homo sapiens (human)]
- tollip: symbol S_51; in cytosol; initial 0; levels 0-1. Toll interacting protein [Homo sapiens (human)]
- dum_sap1_or_elk_cfos: symbol S_52; in cytosol; initial 0; levels 0-1. Dummy Species [1].
- mek4: symbol S_53; in cytosol; initial 0; levels 0-1. Mitogen-activated protein kinase kinase 4 [Homo sapiens (human)]
- dum_irak1_or_2_traf6_ub: symbol S_54; in cytosol; initial 0; levels 0-1. Dummy Species [1].
- cebpd: symbol S_55; in cytosol; initial 0; levels 0-1. UniProt ID: P49716 Recommended name: CCAAT/enhancer-binding protein delta
- mek6: symbol S_56; in cytosol; initial 0; levels 0-1. Mitogen-activated protein kinase kinase 6 [Homo sapiens(human)]
- tak1_tab: symbol S_57; in cytosol; initial 0; levels 0-1. Pre-associated TAK1:TAB1:TAB2/3 complex [1]: Nuclear receptor subfamily 2, group C, member 2 [Homo sapiens (human)]
- traf6_ub: symbol S_58; in cytosol; initial 0; levels 0-1. Ubiquinated TNF receptor-associated factor 6 [1]. TNF receptor-associated factor 6, E3 ubiquitin protein ligase [Homo sapiens (human)]
- erk12: symbol S_59; in cytosol; initial 0; levels 0-1. For this model, erk 1 is not differentiated from erk2. This node therefore represents either erk 1 or erk 2 [1]. Mitogen-activated protein kinase 3
- irak1c: symbol S_60; in cytosol; initial 0; levels 0-1. Alternative splice pattern of IRAK1. Found predominant form of IRAK1 expressed in the brain, inducible in monocytes and dendritic cells, kinase-dead, dominant-negative protein, cannot be phosphorylated by IRAK4 due to a lack of IRAK4 phosphorylation site [1]. Interleukin-1
- irs1_ps: symbol S_61; in cytosol; initial 0; levels 0-1. Insulin receptor substrate 1
- p105: symbol S_62; in cytosol; initial 0; levels 0-1. p50 precursor and IKB with C-terminal ankyrin repeats [1]. Nuclear factor
- tdum_il1ra_ilr12: symbol S_63; in cytosol; initial 0; levels 0-1. Timescale dummy species [1].
- dum_cebp_pro_il1b: symbol S_64; in cytosol; initial 0; levels 0-1. Dummy Species [1].
- a20: symbol S_65; in cytosol; initial 0; levels 0-1. AN1-type zinc finger protein 5 UniProt ID: O76080 alternative names:
- cox2: symbol S_66; in cytosol; initial 0; levels 0-1. Recommended name: Prostaglandin G/H synthase 2
- dum_mek3_or_4_or_6_nuc_p38: symbol S_67; in cytosol; initial 0; levels 0-1. Dummy Species [1].
- tdum_a20_traf6_ub: symbol S_68; in cytosol; initial 0; levels 0-1. Timescale dummy species [1].
- ccl2: symbol S_69; in cytosol; initial 0; levels 0-1. Chemokine (C-C motif) ligand 2 [Homo sapiens(human)] UniProt ID: P13500
- nalp_infl: symbol S_70; in cytosol; initial 0; levels 0-1. NALP-inflammasome consists of [1,2]: Caspase 1, apoptosis-related cysteine peptidase [Homo sapiens(human)]
- ksrp: symbol S_71; in cytosol; initial 0; levels 0-1. KH-type splicing regulatory
- dum_cebp_il1ra: symbol S_72; in cytosol; initial 0; levels 0-1. Dummy Species [1].
- ikba_diss: symbol S_73; in cytosol; initial 0; levels 0-1. Incomplete IKBA phosphorylation and subsequent inhibitor dissociation without degradation [1].
- myd88: symbol S_74; in cytosol; initial 0; levels 0-1. Myeloid differentiation primary response 88 [Homo sapiens(human)]
- tpl2_degr: symbol S_75; in cytosol; initial 0; levels 0-1. TPL2 proteolysis/degradation [1]. Tumor progression locus-2 [Homo sapiens (human)]
- pro_il1b: symbol S_76; in cytosol; initial 0; levels 0-1. Inactive cytoplasmic IL-1 beta precursor Interleukin 1, beta [Homo sapiens (human)]
- mekk3: symbol S_77; in cytosol; initial 0; levels 0-1. Mitogen-activated protein kinase kinase kinase 3 [Homo sapiens(human)]
- dum_tak1_tab_or_mekk3_ikkb_a: symbol S_78; in cytosol; initial 0; levels 0-1. Dummy Species [1].